Olfr429 (MGI:MGI:3030263)
Organism: Mus musculus
Type: Gene Ontology causal activity model

Annotated activities:
- Or6n1 acts causally upstream of or within sensory perception of smell [sequence alignment: PMID 14611657]
- Or6n1 acts causally upstream of or within G protein-coupled receptor signaling pathway [sequence alignment: PMID 14611657]
- Or6n1 has olfactory receptor activity [sequence alignment: PMID 14611657]
Other statements:
- Or6n1 (located in membrane) [sequence alignment: PMID 14611657]